Liver Glycogen
Rattus norvegicus, Comparative Toxicogenomics Database, MeSH D008112

Interactions in context:
- INS1 protein results in increased abundance of Liver Glycogen (PMID 19540215)
